2,2',4,4'-tetrabromodiphenyl ether (part 3 of 3)
Homo sapiens, Comparative Toxicogenomics Database, MeSH C511295

- 2,2',4,4'-tetrabromodiphenyl ether results in decreased cellular metabolic process, in Hepatocytes, Cell Line, Tumor, Spheroids, Cellular (PMID 38101597)
- [Cadmium co-treated with 2,2',4,4'-tetrabromodiphenyl ether] results in decreased cellular metabolic process, in Kidney Tubules, Cell Line (PMID 37357614)
- 2,2',4,4'-tetrabromodiphenyl ether inhibits the reaction [2-(2-amino-3-methoxyphenyl)-4H-1-benzopyran-4-one results in increased cellular response to DNA damage stimulus], in Ovary, Cell Line, Tumor (PMID 27589474)
- 2,2',4,4'-tetrabromodiphenyl ether inhibits the reaction [2-(2-amino-3-methoxyphenyl)-4H-1-benzopyran-4-one results in increased cellular response to DNA damage stimulus], in MCF-7 Cells (PMID 27589474)
- 2,2',4,4'-tetrabromodiphenyl ether inhibits the reaction [Go 6976 results in increased cellular response to DNA damage stimulus], in MCF-7 Cells (PMID 27589474)
- 2,2',4,4'-tetrabromodiphenyl ether results in decreased cellular response to DNA damage stimulus, in MCF-7 Cells (PMID 27589474)
- 2,2',4,4'-tetrabromodiphenyl ether results in increased cellular response to DNA damage stimulus, in Hep G2 Cells (PMID 26808241, 27060917)
- 2,2',4,4'-tetrabromodiphenyl ether results in decreased chemotaxis, in Placenta, Trophoblasts, Cell Line, Transformed (PMID 32142752)
- [[Endocrine Disruptors results in increased abundance of 2,2',4,4'-tetrabromodiphenyl ether] which affects cholesterol homeostasis] which results in increased abundance of Cholesterol, in Blood (PMID 34425642)
- 2,2',4,4'-tetrabromodiphenyl ether promotes the reaction [[Cadmium results in increased detection of oxidative stress] which results in increased abundance of Malondialdehyde], in Kidney Tubules, Cell Line (PMID 37357614)
- 2,2',4,4'-tetrabromodiphenyl ether promotes the reaction [[Cadmium results in increased detection of oxidative stress] which results in increased abundance of Malondialdehyde], in HEK293 Cells (PMID 37357614)
- 2,2',4,4'-tetrabromodiphenyl ether promotes the reaction [[Cadmium results in increased detection of oxidative stress] which results in increased abundance of Reactive Oxygen Species], in HEK293 Cells, Intracellular Space (PMID 37357614)
- 2,2',4,4'-tetrabromodiphenyl ether results in increased detection of oxidative stress, in Kidney Tubules, Cell Line (PMID 37357614)
- 2,2',4,4'-tetrabromodiphenyl ether results in increased detection of oxidative stress, in HEK293 Cells (PMID 37357614)
- [2,2',4,4'-tetrabromodiphenyl ether results in increased detection of oxidative stress] which results in increased abundance of Malondialdehyde, in Kidney Tubules, Cell Line (PMID 37357614)
- [2,2',4,4'-tetrabromodiphenyl ether results in increased detection of oxidative stress] which results in increased abundance of Malondialdehyde, in HEK293 Cells (PMID 37357614)
- [2,2',4,4'-tetrabromodiphenyl ether results in increased detection of oxidative stress] which results in increased abundance of Reactive Oxygen Species, in HEK293 Cells, Intracellular Space (PMID 37357614)
- Cadmium promotes the reaction [[2,2',4,4'-tetrabromodiphenyl ether results in increased detection of oxidative stress] which results in increased abundance of Malondialdehyde], in Kidney Tubules, Cell Line (PMID 37357614)
- Cadmium promotes the reaction [[2,2',4,4'-tetrabromodiphenyl ether results in increased detection of oxidative stress] which results in increased abundance of Malondialdehyde], in HEK293 Cells (PMID 37357614)
- Cadmium promotes the reaction [[2,2',4,4'-tetrabromodiphenyl ether results in increased detection of oxidative stress] which results in increased abundance of Reactive Oxygen Species], in HEK293 Cells, Intracellular Space (PMID 37357614)
- 2,2',4,4'-tetrabromodiphenyl ether inhibits the reaction [AREG protein results in increased DNA biosynthetic process], in HaCaT Cells (PMID 39668266)
- 2,2',4,4'-tetrabromodiphenyl ether results in decreased DNA methylation, in Blood (PMID 20064773)
- [[Environmental Pollutants results in increased abundance of Halogenated Diphenyl Ethers] which results in increased abundance of 2,2',4,4'-tetrabromodiphenyl ether] which affects DNA methylation involved in embryo development, in Placenta (PMID 32653021)
- 2,2',4,4'-tetrabromodiphenyl ether results in increased DNA methylation on cytosine within a CG sequence, in Trophoblasts (PMID 30202865)
- 2,2',4,4'-tetrabromodiphenyl ether results in increased DNA methylation on cytosine within a CG sequence, in Embryonic Stem Cells, Neural Stem Cells (PMID 31173147)
- [2,2',4,4'-tetrabromodiphenyl ether co-treated with [sodium arsenite results in increased abundance of Arsenic]] results in increased DNA modification, in Liver, Cell Line, Transformed (PMID 39922519)
- [[2,2',4,4'-tetrabromodiphenyl ether co-treated with [sodium arsenite results in increased abundance of Arsenic]] results in increased DNA modification] which results in increased abundance of 8-Hydroxy-2'-Deoxyguanosine, in Liver, Cell Line, Transformed (PMID 39922519)
- [[2,2',4,4'-tetrabromodiphenyl ether co-treated with [sodium arsenite results in increased abundance of Arsenic]] results in increased DNA modification] which results in increased abundance of 8-nitroguanine, in Liver, Cell Line, Transformed (PMID 39922519)
- 2,2',4,4'-tetrabromodiphenyl ether promotes the reaction [[[sodium arsenite results in increased abundance of Arsenic] which results in increased DNA modification] which results in increased abundance of pyrimido(1,2-a)purin-10(3H)-one], in Liver, Cell Line, Transformed (PMID 39922519)
- 2,2',4,4'-tetrabromodiphenyl ether results in increased DNA modification, in Liver, Cell Line, Transformed (PMID 39922519)
- [2,2',4,4'-tetrabromodiphenyl ether results in increased DNA modification] which results in increased abundance of pyrimido(1,2-a)purin-10(3H)-one, in Liver, Cell Line, Transformed (PMID 39922519)
- [sodium arsenite results in increased abundance of Arsenic] promotes the reaction [[2,2',4,4'-tetrabromodiphenyl ether results in increased DNA modification] which results in increased abundance of pyrimido(1,2-a)purin-10(3H)-one], in Liver, Cell Line, Transformed (PMID 39922519)
- 2,2',4,4'-tetrabromodiphenyl ether affects endoplasmic reticulum calcium ion homeostasis, in Neural Stem Cells (PMID 24599297)
- 2,2',4,4'-tetrabromodiphenyl ether promotes the reaction [2-tert-butylhydroquinone results in increased glutathione biosynthetic process], in Fetus, Trophoblasts, Cell Line (PMID 25305463)
- [2,2',4,4'-tetrabromodiphenyl ether affects the methylation of CEP170B gene] which results in decreased head development, in Head (PMID 32653021)
- [2,2',4,4'-tetrabromodiphenyl ether affects the methylation of MYORG gene] which results in decreased head development, in Head (PMID 32653021)
- 2,2',4,4'-tetrabromodiphenyl ether affects hormone metabolic process, in Serum (PMID 23333513, 27094376)
- 2,2',4,4'-tetrabromodiphenyl ether results in increased hypomethylation of CpG island, in Fetal Blood (PMID 26406892)
- 2,2',4,4'-tetrabromodiphenyl ether results in decreased learning, in Brain (PMID 32521479)
- 2,2',4,4'-tetrabromodiphenyl ether results in increased lipid droplet formation, in THP-1 Cells, Macrophages (PMID 35575305)
- [Palmitic Acid co-treated with Oleic Acid] promotes the reaction [2,2',4,4'-tetrabromodiphenyl ether results in increased lipid droplet formation], in THP-1 Cells, Macrophages (PMID 35575305)
- T 0070907 inhibits the reaction [[Palmitic Acid co-treated with Oleic Acid] promotes the reaction [2,2',4,4'-tetrabromodiphenyl ether results in increased lipid droplet formation]], in THP-1 Cells, Macrophages (PMID 35575305)
- 2,2',4,4'-tetrabromodiphenyl ether results in increased lipid import into cell, in THP-1 Cells, Macrophages (PMID 35575305)
- T 0070907 inhibits the reaction [2,2',4,4'-tetrabromodiphenyl ether results in increased lipid import into cell], in THP-1 Cells, Macrophages (PMID 35575305)
- 2,2',4,4'-tetrabromodiphenyl ether promotes the reaction [[[sodium arsenite results in increased abundance of Arsenic] which results in increased lipid oxidation] which results in increased abundance of 4-hydroxy-2-nonenal], in Liver, Cell Line, Transformed (PMID 39922519)
- 2,2',4,4'-tetrabromodiphenyl ether results in increased lipid oxidation, in Liver, Cell Line, Transformed (PMID 39922519)
- [2,2',4,4'-tetrabromodiphenyl ether results in increased lipid oxidation] which results in increased abundance of 4-hydroxy-2-nonenal, in Liver, Cell Line, Transformed (PMID 39922519)
- [2,2',4,4'-tetrabromodiphenyl ether results in increased lipid oxidation] which results in increased abundance of Malondialdehyde, in Liver, Cell Line, Transformed (PMID 39922519)
- [sodium arsenite results in increased abundance of Arsenic] promotes the reaction [[2,2',4,4'-tetrabromodiphenyl ether results in increased lipid oxidation] which results in increased abundance of 4-hydroxy-2-nonenal], in Liver, Cell Line, Transformed (PMID 39922519)
- [sodium arsenite results in increased abundance of Arsenic] promotes the reaction [[2,2',4,4'-tetrabromodiphenyl ether results in increased lipid oxidation] which results in increased abundance of Malondialdehyde], in Liver, Cell Line, Transformed (PMID 39922519)
- 2,2',4,4'-tetrabromodiphenyl ether results in decreased lysosome organization, in Granulosa Cells, Cell Line, Tumor, Lysosomes (PMID 35135005)
- 2,2',4,4'-tetrabromodiphenyl ether results in increased macrophage derived foam cell differentiation, in THP-1 Cells, Macrophages (PMID 35575305)
- [Palmitic Acid co-treated with Oleic Acid] promotes the reaction [2,2',4,4'-tetrabromodiphenyl ether results in increased macrophage derived foam cell differentiation], in THP-1 Cells, Macrophages (PMID 35575305)
- T 0070907 inhibits the reaction [[Palmitic Acid co-treated with Oleic Acid] promotes the reaction [2,2',4,4'-tetrabromodiphenyl ether results in increased macrophage derived foam cell differentiation]], in THP-1 Cells, Macrophages (PMID 35575305)
- 2,2',4,4'-tetrabromodiphenyl ether results in increased necroptotic process, in HEK293 Cells (PMID 37357614)
- 2,2',4,4'-tetrabromodiphenyl ether results in increased necroptotic process, in Kidney Tubules, Cell Line (PMID 37357614)
- Acetylcysteine inhibits the reaction [[Cadmium co-treated with 2,2',4,4'-tetrabromodiphenyl ether] results in increased necroptotic process], in HEK293 Cells (PMID 37357614)
- Acetylcysteine inhibits the reaction [[Cadmium co-treated with 2,2',4,4'-tetrabromodiphenyl ether] results in increased necroptotic process], in Kidney Tubules, Cell Line (PMID 37357614)
- [Cadmium co-treated with 2,2',4,4'-tetrabromodiphenyl ether] results in increased necroptotic process, in HEK293 Cells (PMID 37357614)
- [Cadmium co-treated with 2,2',4,4'-tetrabromodiphenyl ether] results in increased necroptotic process, in Kidney Tubules, Cell Line (PMID 37357614)
- 2,2',4,4'-tetrabromodiphenyl ether results in increased negative regulation of ATP biosynthetic process, in Chorion, Cell Line, Tumor (PMID 30714368)
- 2,2',4,4'-tetrabromodiphenyl ether results in increased negative regulation of cell population proliferation, in Brain, Neurons, Cell Line, Tumor (PMID 37116683)
- 2,2',4,4'-tetrabromodiphenyl ether results in increased negative regulation of mitochondrial membrane potential, in Trophoblasts, Cell Line (PMID 24296301)
- 2,2',4,4'-tetrabromodiphenyl ether results in increased negative regulation of mitochondrion organization, in Chorion, Cell Line, Tumor (PMID 30714368)
- 2,2',4,4'-tetrabromodiphenyl ether results in increased negative regulation of mitotic cell cycle, in Hep G2 Cells (PMID 26808241)
- 2,2',4,4'-tetrabromodiphenyl ether results in increased negative regulation of progesterone biosynthetic process, in Chorion, Cell Line, Tumor (PMID 30714368)
- 22-hydroxycholesterol inhibits the reaction [2,2',4,4'-tetrabromodiphenyl ether results in increased negative regulation of progesterone biosynthetic process], in Chorion, Cell Line, Tumor (PMID 30714368)
- Pregnenolone inhibits the reaction [2,2',4,4'-tetrabromodiphenyl ether results in increased negative regulation of progesterone biosynthetic process], in Chorion, Cell Line, Tumor (PMID 30714368)
- 2,2',4,4'-tetrabromodiphenyl ether results in increased negative regulation of thyroid hormone generation, in Brain, Neurons, Cell Line, Tumor (PMID 37116683)
- 2,2',4,4'-tetrabromodiphenyl ether metabolite results in increased negative regulation of transferase activity, in Chorion, Cell Line, Tumor (PMID 29331935)
- [2,2',4,4'-tetrabromodiphenyl ether metabolite results in increased negative regulation of transferase activity] which results in decreased sulfation, in Chorion, Cell Line, Tumor (PMID 29331935)
- [[2,2',4,4'-tetrabromodiphenyl ether metabolite results in increased negative regulation of transferase activity] which results in decreased sulfation] which results in decreased chemical synthesis of 3,3'-diiodothyronine-4-sulfate, in Chorion, Cell Line, Tumor (PMID 29331935)
- 2,2',4,4'-tetrabromodiphenyl ether results in increased negative regulation of trophoblast cell migration, in Trophoblasts (PMID 30202865)
- 2,2',4,4'-tetrabromodiphenyl ether results in decreased neurogenesis, in Embryonic Stem Cells, Neural Stem Cells (PMID 31173147)
- 2,2',4,4'-tetrabromodiphenyl ether results in decreased nucleus organization, in Hepatocytes, Cell Line, Tumor, Spheroids, Cellular, Cell Nucleus (PMID 38101597)
- 2,2',4,4'-tetrabromodiphenyl ether affects oligodendrocyte differentiation, in Fetus, Neural Stem Cells, Cells, Cultured (PMID 33969458)
- 2,2',4,4'-tetrabromodiphenyl ether results in increased pH reduction, in A549 Cells (PMID 31622892)
- 2,2',4,4'-tetrabromodiphenyl ether results in increased pH reduction, in Respiratory Mucosa, Epithelial Cells, Cells, Cultured (PMID 31622892)
- 2,2',4,4'-tetrabromodiphenyl ether results in increased positive regulation of cell death, in Hep G2 Cells (PMID 25659769)
- 2,2',4,4'-tetrabromodiphenyl ether results in increased positive regulation of cell death, in Mammary Glands, Human, Cell Line (PMID 25449125)
- 2,2',4,4'-tetrabromodiphenyl ether results in increased positive regulation of cell death, in Trophoblasts (PMID 30202865)
- [Eicosapentaenoic Acid analog co-treated with Docosahexaenoic Acids analog] inhibits the reaction [2,2',4,4'-tetrabromodiphenyl ether results in increased positive regulation of cell death], in Hep G2 Cells (PMID 25659769)
- [2,2',4,4'-tetrabromodiphenyl ether co-treated with hexabrominated diphenyl ether 153 co-treated with pentabrominated diphenyl ether 100] results in increased positive regulation of cell population proliferation, in Breast, MCF-7 Cells (PMID 30796839)
- 2,2',4,4'-tetrabromodiphenyl ether results in increased positive regulation of cell population proliferation, in Breast, MCF-7 Cells (PMID 30796839)
- Fulvestrant inhibits the reaction [[2,2',4,4'-tetrabromodiphenyl ether co-treated with hexabrominated diphenyl ether 153 co-treated with pentabrominated diphenyl ether 100] results in increased positive regulation of cell population proliferation], in Breast, MCF-7 Cells (PMID 30796839)
- 2,2',4,4'-tetrabromodiphenyl ether results in increased positive regulation of cell volume, in HEK293 Cells (PMID 37357614)
- 2,2',4,4'-tetrabromodiphenyl ether results in increased positive regulation of cell volume, in Kidney Tubules, Cell Line (PMID 37357614)
- [Cadmium co-treated with 2,2',4,4'-tetrabromodiphenyl ether] results in increased positive regulation of cell volume, in HEK293 Cells (PMID 37357614)
- [Cadmium co-treated with 2,2',4,4'-tetrabromodiphenyl ether] results in increased positive regulation of cell volume, in Kidney Tubules, Cell Line (PMID 37357614)
- 2,2',4,4'-tetrabromodiphenyl ether results in increased positive regulation of DNA demethylation, in Chorion, Cell Line, Tumor (PMID 30714368)
- [2,2',4,4'-tetrabromodiphenyl ether results in increased positive regulation of DNA demethylation] which results in decreased methylation of ACBD3 promoter, in Chorion, Cell Line, Tumor (PMID 30714368)
- [2,2',4,4'-tetrabromodiphenyl ether results in increased positive regulation of DNA demethylation] which results in decreased methylation of ATAD3 promoter, in Chorion, Cell Line, Tumor (PMID 30714368)
- [2,2',4,4'-tetrabromodiphenyl ether results in increased positive regulation of DNA demethylation] which results in decreased methylation of DNM1L promoter, in Chorion, Cell Line, Tumor (PMID 30714368)
- [2,2',4,4'-tetrabromodiphenyl ether results in increased positive regulation of DNA demethylation] which results in decreased methylation of OPA1 promoter, in Chorion, Cell Line, Tumor (PMID 30714368)
- [2,2',4,4'-tetrabromodiphenyl ether results in increased positive regulation of DNA demethylation] which results in decreased methylation of VDAC2 promoter, in Chorion, Cell Line, Tumor (PMID 30714368)
- [2,2',4,4'-tetrabromodiphenyl ether co-treated with hexabrominated diphenyl ether 153 co-treated with pentabrominated diphenyl ether 100] results in increased positive regulation of intracellular estrogen receptor signaling pathway, in Breast, MCF-7 Cells (PMID 30796839)
- 2,2',4,4'-tetrabromodiphenyl ether results in increased positive regulation of mitochondrial depolarization, in Chorion, Cell Line, Tumor (PMID 30714368)
- 2,2',4,4'-tetrabromodiphenyl ether results in decreased positive regulation of mitochondrial membrane potential, in Hep G2 Cells (PMID 25659769)
- [Eicosapentaenoic Acid analog co-treated with Docosahexaenoic Acids analog] inhibits the reaction [2,2',4,4'-tetrabromodiphenyl ether results in decreased positive regulation of mitochondrial membrane potential], in Hep G2 Cells (PMID 25659769)
- 2,2',4,4'-tetrabromodiphenyl ether results in increased positive regulation of reactive oxygen species biosynthetic process, in Hep G2 Cells (PMID 25659769)
- [2,2',4,4'-tetrabromodiphenyl ether results in increased positive regulation of reactive oxygen species biosynthetic process] which results in increased abundance of Reactive Oxygen Species, in Granulosa Cells, Cell Line, Tumor (PMID 35135005)
- [Eicosapentaenoic Acid analog co-treated with Docosahexaenoic Acids analog] inhibits the reaction [2,2',4,4'-tetrabromodiphenyl ether results in increased positive regulation of reactive oxygen species biosynthetic process], in Hep G2 Cells (PMID 25659769)
- 2,2',4,4'-tetrabromodiphenyl ether results in increased positive regulation of superoxide anion generation, in Trophoblasts, Cell Line (PMID 24296301)
- [Halogenated Diphenyl Ethers results in increased abundance of 2,2',4,4'-tetrabromodiphenyl ether] which results in increased positive regulation of telomere maintenance via telomere lengthening, in Fetal Blood, Telomere (PMID 34193151)
- 2,2',4,4'-tetrabromodiphenyl ether results in increased positive regulation of TORC1 signaling, in Hep G2 Cells (PMID 29264491)
- 2,2',4,4'-tetrabromodiphenyl ether results in increased positive regulation of TORC2 signaling, in Hep G2 Cells (PMID 29264491)
- 2,2',4,4'-tetrabromodiphenyl ether results in increased reactive oxygen species biosynthetic process, in Hep G2 Cells (PMID 26808241, 27060917)
- 2,2',4,4'-tetrabromodiphenyl ether results in increased reactive oxygen species biosynthetic process, in HEK293 Cells (PMID 25697951)
- 2,2',4,4'-tetrabromodiphenyl ether results in increased reactive oxygen species metabolic process, in Trophoblasts, Cell Line (PMID 26026498)
- alpha-Tocopherol inhibits the reaction [2,2',4,4'-tetrabromodiphenyl ether results in increased reactive oxygen species metabolic process], in Trophoblasts, Cell Line (PMID 26026498)
- 2,2',4,4'-tetrabromodiphenyl ether affects regulation of cytosolic calcium ion concentration, in Neural Stem Cells (PMID 24599297)
- [[Environmental Pollutants results in increased abundance of 2,2',4,4'-tetrabromodiphenyl ether] which affects regulation of DNA methylation] which results in increased methylation of DIO3 promoter, in Placenta (PMID 31272017)
- 2,2',4,4'-tetrabromodiphenyl ether affects regulation of mitochondrial membrane potential, in Hep G2 Cells (PMID 26808241)
- 2,2',4,4'-tetrabromodiphenyl ether affects regulation of mitochondrial membrane potential, in Hepatocytes, Cell Line, Tumor, Spheroids, Cellular, Mitochondria (PMID 38101597)
- 2,2',4,4'-tetrabromodiphenyl ether affects the reaction [Ammonium Chloride affects regulation of mitochondrial membrane potential], in Hepatocytes, Cell Line, Tumor, Spheroids, Cellular, Mitochondria (PMID 38101597)
- 2,2',4,4'-tetrabromodiphenyl ether results in increased regulation of mitochondrial membrane potential, in Hep G2 Cells (PMID 27060917)
- [[Environmental Pollutants results in increased abundance of 2,2',4,4'-tetrabromodiphenyl ether] which affects regulation of thyroid hormone generation] which affects the expression of TSHB protein, in Fetal Blood (PMID 25965908)
- 2,2',4,4'-tetrabromodiphenyl ether results in increased release of cytochrome c from mitochondria, in Hep G2 Cells (PMID 27060917)
- 2,2',4,4'-tetrabromodiphenyl ether affects sleep (PMID 31326823)
- [2,2',4,4'-tetrabromodiphenyl ether results in increased testosterone biosynthetic process] which results in increased abundance of Testosterone, in Serum (PMID 19079713)
- 2,2',4,4'-tetrabromodiphenyl ether affects thyroid hormone metabolic process, in Brain, Neurons, Cell Line, Tumor (PMID 37116683)
- [2,2',4,4'-tetrabromodiphenyl ether results in decreased expression of DIO3 protein] which affects thyroid hormone metabolic process, in Brain, Neurons, Cell Line, Tumor (PMID 37116683)
- 2,2',4,4'-tetrabromodiphenyl ether results in decreased thyroid hormone metabolic process, in Serum (PMID 26372669)
- 2,2',4,4'-tetrabromodiphenyl ether results in increased transepithelial transport, in A549 Cells (PMID 31622892)
- 2,2',4,4'-tetrabromodiphenyl ether results in increased transepithelial transport, in Respiratory Mucosa, Epithelial Cells, Cells, Cultured (PMID 31622892)
- Acetylcysteine inhibits the reaction [2,2',4,4'-tetrabromodiphenyl ether results in increased transepithelial transport], in A549 Cells (PMID 31622892)
- [2,2',4,4'-tetrabromodiphenyl ether co-treated with [sodium arsenite results in increased abundance of Arsenic]] results in increased wound healing, spreading of cells, in Liver, Cell Line, Transformed (PMID 39922519)
- 2,2',4,4'-tetrabromodiphenyl ether results in increased wound healing, spreading of cells, in Placenta, Trophoblasts, Cell Line, Transformed (PMID 32142752)
- 2,2',4,4'-tetrabromodiphenyl ether results in increased wound healing, spreading of cells, in Neurons, Cell Line, Tumor (PMID 25784559)
- MMP9 protein affects the reaction [2,2',4,4'-tetrabromodiphenyl ether results in increased wound healing, spreading of cells], in Neurons, Cell Line, Tumor (PMID 25784559)
